Activated ANG/Tie2 pathway
Key event 2170, AOP-Wiki

Level of organisation: Molecular
Upstream events: Increase, Oxidative Stress
Downstream events: increased，Vascular endothelial dysfunction

Part of:
- The AOP framework on ROS-mediated oxidative stress induced vascular disrupting effects (AOP 511, as key event)